Reaction: 2 thiosulfate + 2 Cytochrome c3 = tetrathionate + 2 H(+) + 2 Cytochrome c2
Mass and charge balanced.

The same reaction in each source database:
- ModelSEED: 2 Cytochrome c3+ + 2 H2S2O3 = 2 H+ + 2 Cytochrome c2+ + Tetrathionate

Names: thiosulfate:ferricytochrome-c oxidoreductase; R00029; Thiosulfate:ferricytochrome-c oxidoreductase; thiosulfate dehydrogenase
EC numbers: 1.8.2.2 (thiosulfate dehydrogenase)
Source identifiers: ModelSEED rxn00023
MetaNetX MNXR151777
